# pancreatic polypeptide
Type: peptide

Targets:
Y1 receptor [Npy1r] (agonist, full agonist; pKi 7.9; rat; PMID 9145427)
Y4 receptor [Npy4r] (agonist, full agonist; pKi 10.6; mouse; PMID 16807358)
Y4 receptor [Npy4r] (agonist, full agonist; pKi 10.5-10.9; rat; PMID 9145427, 9210181)
Y4 receptor [NPY4R] (agonist, full agonist; pKi 8.7-10.9; human; PMID 8643460, 7493937, 16807358, 7592911)
Y5 receptor [Npy5r] (agonist, full agonist; pKi 8.4-9.3; rat; PMID 8824284, 12890716)
Y5 receptor [NPY5R] (agonist, full agonist; pKi 8.0; human; PMID 8824284)